SNR19 (SGD:S000007295)
GO-CAM causal activity model. Organism: Saccharomyces cerevisiae S288C.

Annotated activities:
- SNR19 acts in mRNA 5'-splice site recognition [PMID 18084028]
- SNR19 acts in mRNA splicing, via spliceosome [PMID 2440584]
- SNR19 has pre-mRNA 5'-splice site binding [PMID 15989965]
Other statements:
- SNR19 (part of U1 snRNP) [PMID 2440584]
- SNR19 (part of commitment complex) [PMID 2529976]